MNXR172499: reaction in the MetaNetX namespace

Reaction: KPR (MNXM1099959) + NADPH (MNXM738702) = Enzyme-ligand complex (MNXM162296)
Not balanced or not checked.
Compounds:
- KPR (MNXM1099959; sabiorkM:30531)
- NADPH (MNXM738702; chebi:57783), C21H26N7O17P3, charge -4, SMILES NC(=O)C1=CN([C@@H]2O[C@H](COP(=O)([O-])OP(=O)([O-])OC[C@H]3O[C@@H](N4C=NC5=C4N=CN=C5N)[C@H](OP(=O)([O-])[O-])[C@@H]3O)[C@@H](O)[C@H]2O)C=CC1
- Enzyme-ligand complex (MNXM162296; sabiorkM:29030)

The same reaction in each source database:
- SABIO-RK 14663: NADPH + KPR = Enzyme-ligand complex
